Serpine2 (MGI:MGI:101780)
Organism: Mus musculus
Type: Gene Ontology causal activity model

Annotated activities:
- Serpine2 acts causally upstream of or within innervation [mutant phenotype: PMID 17409231]
- Serpine2 acts causally upstream of or within negative regulation of platelet activation [mutant phenotype: PMID 19855083]
- Serpine2 acts causally upstream of or within detection of mechanical stimulus involved in sensory perception (occurs in barrel cortex) [mutant phenotype: PMID 15509762]
- Serpine2 acts causally upstream of or within cerebellar granular layer morphogenesis [mutant phenotype: PMID 17409116]
- Serpine2 acts causally upstream of or within blood coagulation [mutant phenotype: PMID 19855083]
- Serpine2 acts causally upstream of or within negative regulation of cell growth [genetic interaction: PMID 18398001]
- Serpine2 acts causally upstream of or within negative regulation of cell population proliferation [genetic interaction: PMID 18398001]
- Serpine2 acts causally upstream of or within negative regulation of protein catabolic process [mutant phenotype, sequence orthology: GO_REF:0000008, PMID 15509762]
- Serpine2 acts causally upstream of or within negative regulation of peptidase activity [mutant phenotype: PMID 15509762]
- Serpine2 acts causally upstream of or within negative regulation of peptidase activity (input F2) [mutant phenotype: PMID 18398001]
- Serpine2 acts causally upstream of or within regulation of synaptic transmission, glutamatergic [mutant phenotype: PMID 15509762]
- Serpine2 acts causally upstream of or within negative regulation of sodium ion transport [genetic interaction: PMID 16941024]
- Serpine2 acts causally upstream of or within negative regulation of smoothened signaling pathway [genetic interaction: PMID 17409116]
- Serpine2 acts causally upstream of or within response to wounding [mutant phenotype: PMID 17409231]
- Serpine2 acts causally upstream of or within long-term synaptic potentiation [mutant phenotype: PMID 9169529]
- Serpine2 acts causally upstream of or within secretory granule organization [sequence orthology: GO_REF:0000008]
- Serpine2 acts causally upstream of or within mating plug formation [mutant phenotype: PMID 11248026]
- Serpine2 acts causally upstream of or within regulation of timing of cell differentiation (occurs in cerebellar cortex) [mutant phenotype: PMID 17409116]
- Serpine2 acts causally upstream of or within seminal vesicle epithelium development (results in development of epithelium of seminal vesicle) [mutant phenotype: PMID 11248026]
- Serpine2 acts causally upstream of or within negative regulation of phosphatidylinositol 3-kinase/protein kinase B signal transduction [genetic interaction: PMID 18398001]
- Serpine2 acts causally upstream of or within secretion by cell [mutant phenotype: PMID 16319172]
- Serpine2 has serine-type endopeptidase inhibitor activity; occurs in seminal vesicle gland secretion [mutant phenotype: PMID 11248026]
- Serpine2 has serine-type endopeptidase inhibitor activity [sequence orthology: GO_REF:0000008]
- Serpine2 has signaling receptor binding; input Lrp1 [genetic interaction: PMID 17409116]
Other statements:
- Serpine2 (located in extracellular region) [sequence orthology: GO_REF:0000008]
- Serpine2 (located in platelet alpha granule) [sequence orthology: GO_REF:0000008]